# Avermectin B2b monosaccharide + dTDP-L-oleandrose <=> Avermectin B2b + dTDP
KEGG reaction R06493

Equation
Avermectin B2b monosaccharide + dTDP-L-oleandrose <=> Avermectin B2b + dTDP

Compounds
  dTDP (C00363, C10H16N2O11P2)
  dTDP-L-oleandrose (C11921, C17H28N2O14P2)
  Avermectin B2b monosaccharide (C11957, C40H60O12)
  Avermectin B2b (C11959, C47H72O15)

Substrate-product pairs
  dTDP / dTDP-L-oleandrose (RC00005)
  Avermectin B2b monosaccharide / Avermectin B2b (RC00049)

Pathways
  Biosynthesis of 12-, 14- and 16-membered macrolides (map00522)

Enzymes
  (EC 2.4.1.-)

Orthologs
  dTDP-L-oleandrosyltransferase (aveBI, K14375)

Comment
  glycosyl transferase,AveB1
